# alcohol dehydrogenase 6
KEGG ortholog K13952
Symbol: ADH6
EC: 1.1.1.1

[Reactions catalysed]
- Primary alcohol + NAD+ <=> Aldehyde + NADH + H+ (R00623)
- Ethanol + NAD+ <=> Acetaldehyde + NADH + H+ (R00754)
- Retinol + NAD+ <=> Retinal + NADH + H+ (R02124)
- 3,4-Dihydroxyphenylethyleneglycol + NAD+ <=> 3,4-Dihydroxymandelaldehyde + NADH + H+ (R04880)
- Chloral hydrate + NADH + H+ <=> Trichloroethanol + NAD+ + H2O (R07105)
- Aldophosphamide + NADH + H+ <=> Alcophosphamide + NAD+ (R08281)
- 2-Phenyl-1,3-propanediol monocarbamate + NAD+ <=> 3-Carbamoyl-2-phenylpropionaldehyde + NADH + H+ (R08306)
- 4-Hydroxy-5-phenyltetrahydro-1,3-oxazin-2-one + NAD+ <=> 5-Phenyl-1,3-oxazinane-2,4-dione + NADH + H+ (R08310)

[Pathways]
- Glycolysis / Gluconeogenesis (map00010)
- Fatty acid degradation (map00071)
- Tyrosine metabolism (map00350)
- Pyruvate metabolism (map00620)
- Retinol metabolism (map00830)
- Metabolism of xenobiotics by cytochrome P450 (map00980)
- Drug metabolism - cytochrome P450 (map00982)
- Metabolic pathways (map01100)
- Biosynthesis of secondary metabolites (map01110)
- Alcoholic liver disease (map04936)

[Functional classification]
- Enzymes > 1. Oxidoreductases > 1.1  Acting on the CH-OH group of donors > 1.1.1  With NAD+ or NADP+ as acceptor > 1.1.1.1  alcohol dehydrogenase

[Genes in model organisms]
- Homo sapiens (human): ADH6
- Rattus norvegicus (rat): Adh6

[Cross-references]
- GO: 0004022

[References]
- Yasunami M et al. A human alcohol dehydrogenase gene (ADH6) encoding an additional class of isozyme. Proc Natl Acad Sci U S A 88:7610-4 (1991) PMID:1881901
